Automatic matches of the figure's words to Homo sapiens gene names (unchecked): TGFBR2, TGFBR1, SMAD3, SMAD2, SMAD7, STAT3, SMAD4, SP1, FLI1

Caption: . : diagram of genes that have been implicated in susceptibility to cutaneous leishmaniasis (CL) and mucosal leishmaniasis (ML) disease caused by Leishmania braziliensis in the area of Corte de Pedra, state of Bahia, Brazil, showing involvement of, and interaction with, the transforming growth factor β (TGFβ) pathway. Polymorphisms in genes annotated in red lettering have been associated with CL or ML disease. Turquoise circles indicate the pathway through which interleukin (IL)-6 influences SMAD4 via FLI1. SP1/3 are transcription factors that influence FLI1 expression. CTGF: connective tissue growth factor. Source: Castellucci et al. (2012).
Paper: Host genetic factors in American cutaneous leishmaniasis: a critical appraisal of studies conducted in an endemic area of Brazil. Léa Cristina Castellucci, et al. Mem Inst Oswaldo Cruz. 2014 Jun;109(3):279-288. PMC4131779, Fig. 2
Pathway figure: Host genetic factors in American cutaneous leishmaniasis: a critical appraisal of studies conducted in an endemic area of Brazil
